Methamphetamine (part 5 of 5)
Mus musculus, Comparative Toxicogenomics Database, MeSH D008694

- Methamphetamine results in increased positive regulation of locomotion involved in locomotory behavior (PMID 23934209)
- 3-((3,5-bis(trifluoromethyl)phenyl)methyloxy)-2-phenylpiperidine inhibits the reaction [Methamphetamine results in increased positive regulation of microglial cell activation], in Corpus Striatum (PMID 29467000)
- 6,7-dihydroxyflavone inhibits the reaction [Methamphetamine results in increased positive regulation of microglial cell activation], in Brain (PMID 23934209)
- ginsenoside Re inhibits the reaction [[Methamphetamine results in increased positive regulation of microglial cell activation] which results in decreased abundance of Dopamine], in Corpus Striatum (PMID 29467000)
- Methamphetamine results in increased positive regulation of microglial cell activation, in Brain (PMID 23934209)
- Methamphetamine results in increased positive regulation of microglial cell activation, in Corpus Striatum (PMID 26283213, 29467000)
- Methamphetamine results in increased positive regulation of microglial cell activation, in Brain, Microglia, Cell Line, Transformed (PMID 32768653)
- Methamphetamine results in increased positive regulation of neuron death, in CA1 Region, Hippocampal (PMID 32278788)
- SNCA gene mutant form inhibits the reaction [Methamphetamine results in increased positive regulation of neuron death], in Hippocampus (PMID 32278788)
- Methamphetamine results in increased positive regulation of NF-kappaB transcription factor activity, in Liver (PMID 35688268)
- obeticholic acid inhibits the reaction [Methamphetamine results in increased positive regulation of NF-kappaB transcription factor activity], in Liver (PMID 35688268)
- Methamphetamine results in increased positive regulation of p38MAPK cascade, in Brain, Microglia, Cell Line, Transformed (PMID 32768653)
- PELI1 protein promotes the reaction [Methamphetamine results in increased positive regulation of p38MAPK cascade], in Brain, Microglia, Cell Line, Transformed (PMID 32768653)
- 3-((3,5-bis(trifluoromethyl)phenyl)methyloxy)-2-phenylpiperidine inhibits the reaction [norbinaltorphimine inhibits the reaction [ginsenoside Re inhibits the reaction [PDYN gene mutant form promotes the reaction [Methamphetamine results in increased positive regulation of reactive oxygen species biosynthetic process]]]], in Corpus Striatum (PMID 29467000)
- 3-((3,5-bis(trifluoromethyl)phenyl)methyloxy)-2-phenylpiperidine inhibits the reaction [PDYN gene mutant form promotes the reaction [Methamphetamine results in increased positive regulation of reactive oxygen species biosynthetic process]], in Corpus Striatum (PMID 29467000)
- ginsenoside Re inhibits the reaction [Methamphetamine results in increased positive regulation of reactive oxygen species biosynthetic process], in Corpus Striatum (PMID 29467000)
- ginsenoside Re inhibits the reaction [PDYN gene mutant form promotes the reaction [Methamphetamine results in increased positive regulation of reactive oxygen species biosynthetic process]], in Corpus Striatum (PMID 29467000)
- Methamphetamine results in increased positive regulation of reactive oxygen species biosynthetic process, in Corpus Striatum (PMID 29467000)
- norbinaltorphimine inhibits the reaction [ginsenoside Re inhibits the reaction [PDYN gene mutant form promotes the reaction [Methamphetamine results in increased positive regulation of reactive oxygen species biosynthetic process]]], in Corpus Striatum (PMID 29467000)
- PDYN gene mutant form promotes the reaction [Methamphetamine results in increased positive regulation of reactive oxygen species biosynthetic process], in Corpus Striatum (PMID 29467000)
- Methamphetamine results in increased positive regulation of superoxide dismutase activity, in Corpus Striatum (PMID 29467000)
- Methamphetamine results in increased positive regulation of superoxide dismutase activity, in Nucleus Accumbens (PMID 29467000)
- Methamphetamine results in increased positive regulation of superoxide dismutase activity, in Tegmentum Mesencephali (PMID 29467000)
- PDYN gene mutant form promotes the reaction [Methamphetamine results in increased positive regulation of superoxide dismutase activity], in Corpus Striatum (PMID 29467000)
- PDYN gene mutant form promotes the reaction [Methamphetamine results in increased positive regulation of superoxide dismutase activity], in Nucleus Accumbens (PMID 29467000)
- PDYN gene mutant form promotes the reaction [Methamphetamine results in increased positive regulation of superoxide dismutase activity], in Tegmentum Mesencephali (PMID 29467000)
- Methamphetamine results in decreased positive regulation of synaptic transmission, dopaminergic, in Frontal Lobe (PMID 24072398)
- Methamphetamine results in decreased positive regulation of synaptic transmission, dopaminergic, in Corpus Striatum (PMID 24072398)
- [Methamphetamine results in decreased expression of SYN1 protein] which results in decreased presynapse, in Hippocampus, Cells, Cultured (PMID 34461196)
- Methamphetamine results in decreased presynapse, in Hippocampus, Cells, Cultured (PMID 34461196)
- Methamphetamine results in decreased protein lipidation, in Corpus Callosum (PMID 34562559)
- SNCA protein affects the reaction [Methamphetamine results in decreased protein lipidation], in Corpus Callosum (PMID 34562559)
- TFEB protein inhibits the reaction [Methamphetamine results in decreased protein lipidation], in Corpus Callosum (PMID 34562559)
- Methamphetamine results in increased protein lipidation involved in autophagosome assembly, in Corpus Striatum (PMID 38901802)
- Methamphetamine results in increased protein lipidation involved in autophagosome assembly, in Neurons, Cells, Cultured (PMID 38901802)
- STIM1 protein affects the reaction [Methamphetamine results in increased protein lipidation involved in autophagosome assembly], in Corpus Striatum (PMID 38901802)
- STIM1 protein affects the reaction [Methamphetamine results in increased protein lipidation involved in autophagosome assembly], in Neurons, Cells, Cultured (PMID 38901802)
- 3-((3,5-bis(trifluoromethyl)phenyl)methyloxy)-2-phenylpiperidine inhibits the reaction [norbinaltorphimine inhibits the reaction [ginsenoside Re inhibits the reaction [PDYN gene mutant form promotes the reaction [Methamphetamine results in increased protein oxidation]]]], in Corpus Striatum (PMID 29467000)
- 3-((3,5-bis(trifluoromethyl)phenyl)methyloxy)-2-phenylpiperidine inhibits the reaction [PDYN gene mutant form promotes the reaction [Methamphetamine results in increased protein oxidation]], in Corpus Striatum (PMID 29467000)
- EPHX1 protein affects the reaction [Methamphetamine results in increased protein oxidation], in Corpus Striatum (PMID 31422080)
- ginsenoside Re inhibits the reaction [Methamphetamine results in increased protein oxidation], in Corpus Striatum (PMID 29467000)
- ginsenoside Re inhibits the reaction [PDYN gene mutant form promotes the reaction [Methamphetamine results in increased protein oxidation]], in Corpus Striatum (PMID 29467000)
- Methamphetamine affects protein oxidation, in Brain (PMID 22512859)
- Methamphetamine results in increased protein oxidation, in Corpus Striatum (PMID 29467000, 31422080)
- norbinaltorphimine inhibits the reaction [ginsenoside Re inhibits the reaction [PDYN gene mutant form promotes the reaction [Methamphetamine results in increased protein oxidation]]], in Corpus Striatum (PMID 29467000)
- PDYN gene mutant form promotes the reaction [Methamphetamine results in increased protein oxidation], in Corpus Striatum (PMID 29467000)
- PRKCD protein affects the reaction [Methamphetamine affects protein oxidation], in Brain (PMID 22512859)
- PRKCD protein affects the reaction [Methamphetamine results in increased protein oxidation], in Corpus Striatum (PMID 31422080)
- [rottlerin results in decreased activity of PRKCD protein] inhibits the reaction [Methamphetamine affects protein oxidation], in Brain (PMID 22512859)
- EPHX1 protein affects the reaction [[Methamphetamine results in increased reactive oxygen species biosynthetic process] which results in increased abundance of Reactive Oxygen Species], in Corpus Striatum (PMID 31422080)
- Methamphetamine results in increased reactive oxygen species biosynthetic process, in Corpus Striatum (PMID 31422080)
- [Methamphetamine results in increased reactive oxygen species biosynthetic process] which results in increased abundance of Reactive Oxygen Species, in Corpus Striatum (PMID 31422080)
- PRKCD protein affects the reaction [[Methamphetamine results in increased reactive oxygen species biosynthetic process] which results in increased abundance of Reactive Oxygen Species], in Corpus Striatum (PMID 31422080)
- Methamphetamine results in decreased regulation of bile acid metabolic process, in Liver (PMID 35688268)
- Methamphetamine results in decreased regulation of bile acid metabolic process, in Serum (PMID 35688268)
- Methamphetamine results in decreased regulation of bile acid metabolic process, in Cecum (PMID 35688268)
- [Methamphetamine results in decreased regulation of bile acid metabolic process] which results in decreased abundance of 12-ketolithocholic acid, in Cecum (PMID 35688268)
- [Methamphetamine results in decreased regulation of bile acid metabolic process] which results in decreased abundance of 23-nordeoxycholic acid, in Cecum (PMID 35688268)
- [Methamphetamine results in decreased regulation of bile acid metabolic process] which results in decreased abundance of 3,7-dihydroxy-12-oxocholanoic acid, in Cecum (PMID 35688268)
- [Methamphetamine results in decreased regulation of bile acid metabolic process] which results in decreased abundance of 3-hydroxy-7,12-diketocholanoic acid, in Cecum (PMID 35688268)
- [Methamphetamine results in decreased regulation of bile acid metabolic process] which results in decreased abundance of 3-oxocholan-24-oic acid, in Cecum (PMID 35688268)
- [Methamphetamine results in decreased regulation of bile acid metabolic process] which results in decreased abundance of 7,12-dihydroxy-3-oxocholanic acid, in Cecum (PMID 35688268)
- [Methamphetamine results in decreased regulation of bile acid metabolic process] which results in decreased abundance of 7-ketodeoxycholic acid, in Cecum (PMID 35688268)
- [Methamphetamine results in decreased regulation of bile acid metabolic process] which results in decreased abundance of 7-ketolithocholic acid, in Cecum (PMID 35688268)
- [Methamphetamine results in decreased regulation of bile acid metabolic process] which results in decreased abundance of allocholic acid, in Cecum (PMID 35688268)
- [Methamphetamine results in decreased regulation of bile acid metabolic process] which results in decreased abundance of Chenodeoxycholic Acid, in Cecum (PMID 35688268)
- [Methamphetamine results in decreased regulation of bile acid metabolic process] which results in decreased abundance of Cholic Acid, in Cecum (PMID 35688268)
- [Methamphetamine results in decreased regulation of bile acid metabolic process] which results in decreased abundance of Dehydrocholic Acid, in Cecum (PMID 35688268)
- [Methamphetamine results in decreased regulation of bile acid metabolic process] which results in decreased abundance of Deoxycholic Acid, in Cecum (PMID 35688268)
- [Methamphetamine results in decreased regulation of bile acid metabolic process] which results in decreased abundance of Glycochenodeoxycholic Acid, in Cecum (PMID 35688268)
- [Methamphetamine results in decreased regulation of bile acid metabolic process] which results in decreased abundance of Glycocholic Acid, in Cecum (PMID 35688268)
- [Methamphetamine results in decreased regulation of bile acid metabolic process] which results in decreased abundance of Glycodeoxycholic Acid, in Cecum (PMID 35688268)
- [Methamphetamine results in decreased regulation of bile acid metabolic process] which results in decreased abundance of glycolithocholic acid, in Cecum (PMID 35688268)
- [Methamphetamine results in decreased regulation of bile acid metabolic process] which results in decreased abundance of glycoursodeoxycholic acid, in Cecum (PMID 35688268)
- [Methamphetamine results in decreased regulation of bile acid metabolic process] which results in decreased abundance of hyodeoxycholic acid, in Cecum (PMID 35688268)
- [Methamphetamine results in decreased regulation of bile acid metabolic process] which results in decreased abundance of Lithocholic Acid, in Cecum (PMID 35688268)
- [Methamphetamine results in decreased regulation of bile acid metabolic process] which results in decreased abundance of muricholic acid, in Cecum (PMID 35688268)
- [Methamphetamine results in decreased regulation of bile acid metabolic process] which results in decreased abundance of norcholic acid, in Cecum (PMID 35688268)
- [Methamphetamine results in decreased regulation of bile acid metabolic process] which results in decreased abundance of sulfolithocholic acid, in Cecum (PMID 35688268)
- [Methamphetamine results in decreased regulation of bile acid metabolic process] which results in decreased abundance of Taurocholic Acid, in Cecum (PMID 35688268)
- [Methamphetamine results in decreased regulation of bile acid metabolic process] which results in decreased abundance of Taurodeoxycholic Acid, in Cecum (PMID 35688268)
- [Methamphetamine results in decreased regulation of bile acid metabolic process] which results in decreased abundance of taurohyodeoxycholic acid, in Cecum (PMID 35688268)
- [Methamphetamine results in decreased regulation of bile acid metabolic process] which results in decreased abundance of Taurolithocholic Acid, in Cecum (PMID 35688268)
- [Methamphetamine results in decreased regulation of bile acid metabolic process] which results in decreased abundance of tauromuricholic acid, in Cecum (PMID 35688268)
- [Methamphetamine results in decreased regulation of bile acid metabolic process] which results in decreased abundance of ursocholic acid, in Cecum (PMID 35688268)
- [Methamphetamine results in decreased regulation of bile acid metabolic process] which results in decreased abundance of Ursodeoxycholic Acid, in Cecum (PMID 35688268)
- [Methamphetamine results in decreased regulation of bile acid metabolic process] which results in increased abundance of Bile Acids and Salts, in Liver (PMID 35688268)
- [Methamphetamine results in decreased regulation of bile acid metabolic process] which results in increased abundance of Bile Acids and Salts, in Serum (PMID 35688268)
- [Methamphetamine results in decreased regulation of bile acid metabolic process] which results in increased abundance of Taurochenodeoxycholic Acid, in Cecum (PMID 35688268)
- [Methamphetamine results in decreased regulation of bile acid metabolic process] which results in increased abundance of tauromuricholic acid, in Cecum (PMID 35688268)
- [Methamphetamine results in decreased regulation of bile acid metabolic process] which results in increased abundance of ursodoxicoltaurine, in Cecum (PMID 35688268)
- obeticholic acid inhibits the reaction [Methamphetamine results in decreased regulation of bile acid metabolic process], in Serum (PMID 35688268)
- obeticholic acid inhibits the reaction [Methamphetamine results in decreased regulation of bile acid metabolic process], in Liver (PMID 35688268)
- obeticholic acid inhibits the reaction [Methamphetamine results in decreased regulation of bile acid metabolic process], in Cecum (PMID 35688268)
- obeticholic acid inhibits the reaction [[Methamphetamine results in decreased regulation of bile acid metabolic process] which results in decreased abundance of 12-ketolithocholic acid], in Cecum (PMID 35688268)
- obeticholic acid inhibits the reaction [[Methamphetamine results in decreased regulation of bile acid metabolic process] which results in decreased abundance of 23-nordeoxycholic acid], in Cecum (PMID 35688268)
- obeticholic acid inhibits the reaction [[Methamphetamine results in decreased regulation of bile acid metabolic process] which results in decreased abundance of 3-oxocholan-24-oic acid], in Cecum (PMID 35688268)
- obeticholic acid inhibits the reaction [[Methamphetamine results in decreased regulation of bile acid metabolic process] which results in decreased abundance of allocholic acid], in Cecum (PMID 35688268)
- obeticholic acid inhibits the reaction [[Methamphetamine results in decreased regulation of bile acid metabolic process] which results in decreased abundance of Chenodeoxycholic Acid], in Cecum (PMID 35688268)
- obeticholic acid inhibits the reaction [[Methamphetamine results in decreased regulation of bile acid metabolic process] which results in decreased abundance of Deoxycholic Acid], in Cecum (PMID 35688268)
- obeticholic acid inhibits the reaction [[Methamphetamine results in decreased regulation of bile acid metabolic process] which results in decreased abundance of Glycochenodeoxycholic Acid], in Cecum (PMID 35688268)
- obeticholic acid inhibits the reaction [[Methamphetamine results in decreased regulation of bile acid metabolic process] which results in decreased abundance of Glycocholic Acid], in Cecum (PMID 35688268)
- obeticholic acid inhibits the reaction [[Methamphetamine results in decreased regulation of bile acid metabolic process] which results in decreased abundance of glycolithocholic acid], in Cecum (PMID 35688268)
- obeticholic acid inhibits the reaction [[Methamphetamine results in decreased regulation of bile acid metabolic process] which results in decreased abundance of hyodeoxycholic acid], in Cecum (PMID 35688268)
- obeticholic acid inhibits the reaction [[Methamphetamine results in decreased regulation of bile acid metabolic process] which results in decreased abundance of Lithocholic Acid], in Cecum (PMID 35688268)
- obeticholic acid inhibits the reaction [[Methamphetamine results in decreased regulation of bile acid metabolic process] which results in decreased abundance of muricholic acid], in Cecum (PMID 35688268)
- obeticholic acid inhibits the reaction [[Methamphetamine results in decreased regulation of bile acid metabolic process] which results in decreased abundance of sulfolithocholic acid], in Cecum (PMID 35688268)
- obeticholic acid inhibits the reaction [[Methamphetamine results in decreased regulation of bile acid metabolic process] which results in decreased abundance of Taurocholic Acid], in Cecum (PMID 35688268)
- obeticholic acid inhibits the reaction [[Methamphetamine results in decreased regulation of bile acid metabolic process] which results in decreased abundance of Taurodeoxycholic Acid], in Cecum (PMID 35688268)
- obeticholic acid inhibits the reaction [[Methamphetamine results in decreased regulation of bile acid metabolic process] which results in decreased abundance of taurohyodeoxycholic acid], in Cecum (PMID 35688268)
- obeticholic acid inhibits the reaction [[Methamphetamine results in decreased regulation of bile acid metabolic process] which results in decreased abundance of tauromuricholic acid], in Cecum (PMID 35688268)
- obeticholic acid inhibits the reaction [[Methamphetamine results in decreased regulation of bile acid metabolic process] which results in decreased abundance of Ursodeoxycholic Acid], in Cecum (PMID 35688268)
- obeticholic acid inhibits the reaction [[Methamphetamine results in decreased regulation of bile acid metabolic process] which results in increased abundance of Bile Acids and Salts], in Serum (PMID 35688268)
- obeticholic acid inhibits the reaction [[Methamphetamine results in decreased regulation of bile acid metabolic process] which results in increased abundance of Bile Acids and Salts], in Liver (PMID 35688268)
- obeticholic acid promotes the reaction [Methamphetamine results in decreased regulation of bile acid metabolic process], in Cecum (PMID 35688268)
- obeticholic acid promotes the reaction [[Methamphetamine results in decreased regulation of bile acid metabolic process] which results in increased abundance of Taurochenodeoxycholic Acid], in Cecum (PMID 35688268)
- obeticholic acid promotes the reaction [[Methamphetamine results in decreased regulation of bile acid metabolic process] which results in increased abundance of tauromuricholic acid], in Cecum (PMID 35688268)
- obeticholic acid promotes the reaction [[Methamphetamine results in decreased regulation of bile acid metabolic process] which results in increased abundance of ursodoxicoltaurine], in Cecum (PMID 35688268)
- Methamphetamine affects regulation of cell size, in Myoblasts, Cardiac (PMID 36914120)
- PRKCD protein affects the reaction [Methamphetamine affects regulation of dopamine metabolic process], in Brain (PMID 22512859)
- [rottlerin results in decreased activity of PRKCD protein] inhibits the reaction [Methamphetamine affects regulation of dopamine metabolic process], in Brain (PMID 22512859)
- 6-formyl-5-isopropyl-3-hydroxymethyl-7-methyl-1H-indene inhibits the reaction [Methamphetamine affects regulation of mitochondrial membrane potential], in Retina, Photoreceptor Cells, Cell Line, Tumor, Mitochondria (PMID 31928234)
- Methamphetamine affects regulation of mitochondrial membrane potential, in Retina, Photoreceptor Cells, Cell Line, Tumor, Mitochondria (PMID 31928234)
- Methamphetamine affects response to oxidative stress, in Brain (PMID 22512859)
- PRKCD protein affects the reaction [Methamphetamine affects response to oxidative stress], in Brain (PMID 22512859)
- [rottlerin results in decreased activity of PRKCD protein] inhibits the reaction [Methamphetamine affects response to oxidative stress], in Brain (PMID 22512859)
- Methamphetamine affects serotonin biosynthetic process, in Corpus Striatum (PMID 28919515)
- Methamphetamine results in decreased serotonin biosynthetic process, in Frontal Lobe (PMID 24072398)
- [Methamphetamine results in decreased serotonin biosynthetic process] which results in decreased abundance of Serotonin, in Frontal Lobe (PMID 24072398)
- Methamphetamine results in increased serotonin metabolic process, in Corpus Striatum (PMID 26283213)
- [Methamphetamine results in increased serotonin metabolic process] which results in decreased abundance of Serotonin, in Corpus Striatum (PMID 26283213)
- Methamphetamine results in decreased serotonin secretion, neurotransmission, in Frontal Lobe (PMID 24072398)
- Methamphetamine results in decreased serotonin secretion, neurotransmission, in Corpus Striatum (PMID 24072398)
- 6-formyl-5-isopropyl-3-hydroxymethyl-7-methyl-1H-indene inhibits the reaction [Methamphetamine results in increased superoxide dismutase activity], in Retina, Photoreceptor Cells, Cell Line, Tumor (PMID 31928234)
- Methamphetamine results in decreased superoxide dismutase activity, in Kidney (PMID 37567421)
- Methamphetamine results in increased superoxide dismutase activity, in Retina, Photoreceptor Cells, Cell Line, Tumor (PMID 31928234)
- sulforaphane inhibits the reaction [Methamphetamine results in decreased superoxide dismutase activity], in Kidney (PMID 37567421)
- Methamphetamine results in decreased synapse organization, in Mossy Fibers, Hippocampal (PMID 38311184)
- SNCA protein affects the reaction [Methamphetamine results in decreased synapse organization], in Mossy Fibers, Hippocampal (PMID 38311184)
- Methamphetamine affects urea metabolic process, in Serum (PMID 37567421)
- [Methamphetamine affects urea metabolic process] which results in increased abundance of Urea, in Serum (PMID 37567421)
- Methamphetamine results in increased vacuole organization, in Corpus Callosum (PMID 34562559)
- SNCA protein affects the reaction [Methamphetamine results in increased vacuole organization], in Corpus Callosum (PMID 34562559)
- TFEB protein inhibits the reaction [Methamphetamine results in increased vacuole organization], in Corpus Callosum (PMID 34562559)
- Methamphetamine results in decreased vesicle organization, in Substantia Nigra, Synaptic Vesicles (PMID 32278788)
- Methamphetamine results in increased vesicle organization, in Microglia, Cell Line, Transformed (PMID 35643125)
- SNCA gene mutant form inhibits the reaction [Methamphetamine results in decreased vesicle organization], in Substantia Nigra, Synaptic Vesicles (PMID 32278788)
